Ligand: Il1rapl1
Organism: Mus musculus
Protein name: Interleukin-1 receptor accessory protein-like 1

Receptors in cell-cell communication lists:
Ptprd (Receptor-type tyrosine-protein phosphatase delta): listed by ConnectomeDB2025; inferred from the human pair; PMID 21926414
Ptprf (Receptor-type tyrosine-protein phosphatase F): listed by LIANA mouse consensus
Ptprs (Receptor-type tyrosine-protein phosphatase S): listed by LIANA mouse consensus